HGF (hepatocyte growth factor (hepapoietin A; scatter factor))
Signalling relations curated in SPIKE. Organism: Homo sapiens.

- Upstream: TP53 activates (+) HGF by transcription regulation. Automated transfer [Riley 2008, PMID 18431400]
- Downstream: HGF activates (+) MET by physical interaction. HGF binding trigers autophosphorylation of Met TK [Bottaro 1991, PMID 1846706]
- Interacts with: MET (Y2H) [PMID 14685170, 17145710]